Possible Homo sapiens genes, matched automatically to the figure's text: SELE, DAAM1, TAM, TMEFF2, RASSF4, DUSP2, ENTPD1, BRAF

Caption: FRAM Is Characterized by Increased Signaling of the BRAF/MEK/ERK Pathway(A) IPA analysis led to the generation of a gene-interaction network of genes differentially expressed in patients. Nodes represent genes, the shape of the node represents the functional class of the gene product, and the edges indicate the biological relationship between the nodes. Green indicates downregulation, and red indicates upregulation in patients compared to controls. The color intensity is correlated with the n-fold change.(B) Upregulation of BRAF and p-ERK is confirmed at the protein level in patient lymphoblasts (family F005 II-1, II-2, and II-4, from left to right) compared to those of two controls. BRAF shows 100% increased intensity, and p-ERK shows 170% increased intensity in patients compared to two controls.
Paper: Mutation of IGFBP7 Causes Upregulation of BRAF/MEK/ERK Pathway and Familial Retinal Arterial Macroaneurysms. Leen Abu-Safieh, et al. Am J Hum Genet. 2011 Aug 12;89(2):313-319. PMC3155176, F4
Pathway figure: FRAM Is Characterized by Increased Signaling of the BRAF/MEK/ERK Pathway(A) IPA analysis led to the generation of a gene-interaction network of genes differentially expressed in patients
